Salb-GEM: Peptidoglycan biosynthesis
Organism: Streptomyces albus J1074
1 reaction and 2 genes.
The model file names no subsystems; reactions are grouped by the subsystem or pathway that their identifiers have in BiGG, VMH, KEGG or MetaCyc, so a group may be only a fragment of its pathway.

1. beta-D-GlcNAc-(1->4)-Mur2Ac(oyl-L-Ala-gamma-D-Glu-L-Lys-D-Ala-D-Ala)-diphospho-ditrans,octacis-undecaprenol:L-glutamine amidoligase (ADP-forming) (GLNSP2), EC 6.3.5.13
   ATP + Ammonium + Undecaprenyl-diphospho-N-acetylmuramoyl-(N-acetylglucosamine)-L-alanyl-gamma-D-glutamyl-L-lysyl-D-alanyl-D-alanine <-> ADP + Phosphate + Undecaprenyl-diphospho-N-acetylmuramoyl-(N-acetylglucosamine)-L-alanyl-D-isoglutaminyl-L-lysyl-D-alanyl-D-alanine  (cytoplasm)
   Genes: XNR_5593 or XNR_5594
   Note: Additional reactions based on new genes from KEGG